Simplified sphingolipid metabolic pathway
Defective Sphingosine-1-phosphate metabolism is a druggable target in Huntington’s disease. Alba Di Pardo, et al. Sci Rep. 2017;7:5280. PMC5509685, F1

Simplified sphingolipid metabolic pathway. Ceramide (Cer) is generated through the degradation of either Sphingomyelin (SM) or Glycosphingolipids(GLS) by Sphingomyelin Phosphodiesterase (SMPD) and GlucosylCeramidase (GBA) respectively. Cer is subsequently metabolized by Ceramidase (CDse) to generate Sphingosine (Sph), which in turn produces Sphingosine-1-Phosphate (S1P) through phosphorylation by Sphingosine Kinase-1 and Sphingosine Kinase-2 (SPHK1/2). All these reactions are reversible. S1P can be catabolized into hexadecenal and phospho-ethanolamine by S1P Lyase (SGPL1).

Automatic matches of the figure's words to Homo sapiens gene names (unchecked): SPHK2, SPHK1, SGPL1, GLS
